EC 2.3.1.n6: 1-acylglycerophosphoserine O-acyltransferase

Reaction catalysed:
- a 1-acyl-sn-glycero-3-phospho-L-serine + an acyl-CoA = a 1,2-diacyl-sn-glycero-3-phospho-L-serine + CoA
Other names: lysophosphatidylserine acyltransferase
Comments:
- Acyltransferase which mediates the conversion of lysophosphatidylserine into phosphatidylserine.
- The enzyme also catalyzes the acylation of lysophosphatidylethanolamine into phosphatidylethanolamine (cf. EC 2.3.1.n7).
- Prefers oleoyl-CoA as the acyl donor.
Class: Transferases (EC 2.-.-.-) > Acyltransferases (EC 2.3.-.-) > Transferring groups other than amino-acyl groups (EC 2.3.1.-)
Rhea reactions: a 1-acyl-sn-glycero-3-phospho-L-serine + an acyl-CoA = a 1,2-diacyl-sn-glycero-3-phospho-L-serine + CoA (RHEA:33191)
Pathways recorded on its proteins:
- Lipid metabolism; phospholipid metabolism (17)

Swiss-Prot proteins (19 in 10 organisms):
- Arabidopsis thaliana (Mouse-ear cress): LPEAT1 (Q8L7R3), LPEAT2 (Q8S8S2), LPCAT1 (F4IDU4), LPCAT2 (Q9CAN8)
- Bos taurus (Bovine): LPCAT3 (Q3SZL3)
- Caenorhabditis elegans: mboa-6 (O01925)
- Drosophila melanogaster (Fruit fly): nes (Q9VVX5), oys (Q6NN55), frj (Q9VMD5)
- Homo sapiens (Human): LPCAT4 (Q643R3), MBOAT1 (Q6ZNC8), LPCAT3 (Q6P1A2)
- Mus musculus (Mouse): Lpcat4 (Q6NVG1), Mboat1 (Q8BH98), Lpcat3 (Q91V01)
- Rattus norvegicus (Rat): Lpcat3 (Q5FVN0)
- Saccharomyces cerevisiae (strain ATCC 204508 / S288c) (Baker's yeast): ALE1 (Q08548)
- Xenopus laevis (African clawed frog): lpcat4 (Q6DCK1)
- Xenopus tropicalis (Western clawed frog) (Silurana tropicalis): lpcat4 (Q28C60)
